Curated chemical-gene interactions, Comparative Toxicogenomics Database (part 4 of 5)
Organism: Homo sapiens

- the compound inhibits the reaction [SC-66 compound results in decreased expression of CTNNB1 protein] (PMID 34687144)
- the compound inhibits the reaction [Tetrachlorodibenzodioxin promotes the reaction [EP300 protein binds to CYP1A1 promoter]] (PMID 34403729)
- the compound inhibits the reaction [Tetrachlorodibenzodioxin results in increased expression of CYP1A1 mRNA] (PMID 34403729)
- the compound inhibits the reaction [Tetrachlorodibenzodioxin results in increased expression of CYP1A2 mRNA] (PMID 34403729)
- the compound inhibits the reaction [Tetrachlorodibenzodioxin promotes the reaction [EP300 protein binds to CYP1B1 promoter]] (PMID 34403729)
- the compound inhibits the reaction [Tetrachlorodibenzodioxin results in increased expression of CYP1B1 mRNA] (PMID 34403729)
- [4-(2-(5,6,7,8-tetrahydro-5,5,8,8-tetramethyl-2-naphthalenyl)-1-propenyl)benzoic acid co-treated with the compound co-treated with 3-(4-pyridyl)-1H-indole co-treated with Hydrocortisone co-treated with EGF protein co-treated with FGF9 protein] results in increased expression of CYP24A1 mRNA (PMID 34480604)
- [4-(2-(5,6,7,8-tetrahydro-5,5,8,8-tetramethyl-2-naphthalenyl)-1-propenyl)benzoic acid co-treated with the compound co-treated with 3-(4-pyridyl)-1H-indole co-treated with Hydrocortisone co-treated with EGF protein co-treated with FGF9 protein] results in increased expression of CYP26B1 mRNA (PMID 34480604)
- the compound results in increased expression of and results in increased activity of CYP2E1 protein (PMID 26259606)
- [4-(2-(5,6,7,8-tetrahydro-5,5,8,8-tetramethyl-2-naphthalenyl)-1-propenyl)benzoic acid co-treated with the compound co-treated with 3-(4-pyridyl)-1H-indole co-treated with Hydrocortisone co-treated with EGF protein co-treated with FGF9 protein] results in increased expression of CYP3A5 mRNA (PMID 34480604)
- [4-(2-(5,6,7,8-tetrahydro-5,5,8,8-tetramethyl-2-naphthalenyl)-1-propenyl)benzoic acid co-treated with the compound co-treated with 3-(4-pyridyl)-1H-indole co-treated with Hydrocortisone co-treated with EGF protein co-treated with FGF9 protein] results in increased expression of DCC mRNA (PMID 34480604)
- [4-(2-(5,6,7,8-tetrahydro-5,5,8,8-tetramethyl-2-naphthalenyl)-1-propenyl)benzoic acid co-treated with the compound co-treated with 3-(4-pyridyl)-1H-indole co-treated with Hydrocortisone co-treated with EGF protein co-treated with FGF9 protein] results in increased expression of DCN mRNA (PMID 34480604)
- [4-(2-(5,6,7,8-tetrahydro-5,5,8,8-tetramethyl-2-naphthalenyl)-1-propenyl)benzoic acid co-treated with the compound co-treated with 3-(4-pyridyl)-1H-indole co-treated with Hydrocortisone co-treated with EGF protein co-treated with FGF9 protein] results in increased expression of DCX mRNA (PMID 34480604)
- [4-(2-(5,6,7,8-tetrahydro-5,5,8,8-tetramethyl-2-naphthalenyl)-1-propenyl)benzoic acid co-treated with the compound co-treated with 3-(4-pyridyl)-1H-indole co-treated with Hydrocortisone co-treated with EGF protein co-treated with FGF9 protein] results in increased expression of DHRS9 mRNA (PMID 34480604)
- [4-(2-(5,6,7,8-tetrahydro-5,5,8,8-tetramethyl-2-naphthalenyl)-1-propenyl)benzoic acid co-treated with the compound co-treated with 3-(4-pyridyl)-1H-indole co-treated with Hydrocortisone co-treated with EGF protein co-treated with FGF9 protein] results in increased expression of DNAJB1 mRNA (PMID 34480604)
- [4-(2-(5,6,7,8-tetrahydro-5,5,8,8-tetramethyl-2-naphthalenyl)-1-propenyl)benzoic acid co-treated with the compound co-treated with 3-(4-pyridyl)-1H-indole co-treated with Hydrocortisone co-treated with EGF protein co-treated with FGF9 protein] results in increased expression of EBF1 mRNA (PMID 34480604)
- [4-(2-(5,6,7,8-tetrahydro-5,5,8,8-tetramethyl-2-naphthalenyl)-1-propenyl)benzoic acid co-treated with the compound co-treated with 3-(4-pyridyl)-1H-indole co-treated with Hydrocortisone co-treated with EGF protein co-treated with FGF9 protein] results in increased expression of EBF3 mRNA (PMID 34480604)
- [4-(2-(5,6,7,8-tetrahydro-5,5,8,8-tetramethyl-2-naphthalenyl)-1-propenyl)benzoic acid co-treated with the compound co-treated with 3-(4-pyridyl)-1H-indole co-treated with Hydrocortisone co-treated with EGF protein co-treated with FGF9 protein] results in decreased expression of ECSCR mRNA (PMID 34480604)
- [4-(2-(5,6,7,8-tetrahydro-5,5,8,8-tetramethyl-2-naphthalenyl)-1-propenyl)benzoic acid co-treated with the compound co-treated with 3-(4-pyridyl)-1H-indole co-treated with Hydrocortisone co-treated with EGF protein co-treated with FGF9 protein] results in decreased expression of EGLN3 mRNA (PMID 34480604)
- [4-(2-(5,6,7,8-tetrahydro-5,5,8,8-tetramethyl-2-naphthalenyl)-1-propenyl)benzoic acid co-treated with the compound co-treated with 3-(4-pyridyl)-1H-indole co-treated with Hydrocortisone co-treated with EGF protein co-treated with FGF9 protein] results in decreased expression of ELAVL3 mRNA (PMID 34480604)
- [4-(2-(5,6,7,8-tetrahydro-5,5,8,8-tetramethyl-2-naphthalenyl)-1-propenyl)benzoic acid co-treated with the compound co-treated with 3-(4-pyridyl)-1H-indole co-treated with Hydrocortisone co-treated with EGF protein co-treated with FGF9 protein] results in decreased expression of ELAVL4 mRNA (PMID 34480604)
- [4-(2-(5,6,7,8-tetrahydro-5,5,8,8-tetramethyl-2-naphthalenyl)-1-propenyl)benzoic acid co-treated with the compound co-treated with 3-(4-pyridyl)-1H-indole co-treated with Hydrocortisone co-treated with EGF protein co-treated with FGF9 protein] results in decreased expression of ESRG mRNA (PMID 34480604)
- [4-(2-(5,6,7,8-tetrahydro-5,5,8,8-tetramethyl-2-naphthalenyl)-1-propenyl)benzoic acid co-treated with the compound co-treated with 3-(4-pyridyl)-1H-indole co-treated with Hydrocortisone co-treated with EGF protein co-treated with FGF9 protein] results in decreased expression of FGB mRNA (PMID 34480604)
- [4-(2-(5,6,7,8-tetrahydro-5,5,8,8-tetramethyl-2-naphthalenyl)-1-propenyl)benzoic acid co-treated with the compound co-treated with 3-(4-pyridyl)-1H-indole co-treated with Hydrocortisone co-treated with EGF protein co-treated with FGF9 protein] results in decreased expression of FLT1 mRNA (PMID 34480604)
- [4-(2-(5,6,7,8-tetrahydro-5,5,8,8-tetramethyl-2-naphthalenyl)-1-propenyl)benzoic acid co-treated with the compound co-treated with 3-(4-pyridyl)-1H-indole co-treated with Hydrocortisone co-treated with EGF protein co-treated with FGF9 protein] results in decreased expression of FOXD3 mRNA (PMID 34480604)
- [4-(2-(5,6,7,8-tetrahydro-5,5,8,8-tetramethyl-2-naphthalenyl)-1-propenyl)benzoic acid co-treated with the compound co-treated with 3-(4-pyridyl)-1H-indole co-treated with Hydrocortisone co-treated with EGF protein co-treated with FGF9 protein] results in decreased expression of FOXG1 mRNA (PMID 34480604)
- [4-(2-(5,6,7,8-tetrahydro-5,5,8,8-tetramethyl-2-naphthalenyl)-1-propenyl)benzoic acid co-treated with the compound co-treated with 3-(4-pyridyl)-1H-indole co-treated with Hydrocortisone co-treated with EGF protein co-treated with FGF9 protein] results in decreased expression of GCLC mRNA (PMID 34480604)
- [4-(2-(5,6,7,8-tetrahydro-5,5,8,8-tetramethyl-2-naphthalenyl)-1-propenyl)benzoic acid co-treated with the compound co-treated with 3-(4-pyridyl)-1H-indole co-treated with Hydrocortisone co-treated with EGF protein co-treated with FGF9 protein] results in decreased expression of GPX2 mRNA (PMID 34480604)
- [4-(2-(5,6,7,8-tetrahydro-5,5,8,8-tetramethyl-2-naphthalenyl)-1-propenyl)benzoic acid co-treated with the compound co-treated with 3-(4-pyridyl)-1H-indole co-treated with Hydrocortisone co-treated with EGF protein co-treated with FGF9 protein] results in decreased expression of GSTA1 mRNA (PMID 34480604)
- [4-(2-(5,6,7,8-tetrahydro-5,5,8,8-tetramethyl-2-naphthalenyl)-1-propenyl)benzoic acid co-treated with the compound co-treated with 3-(4-pyridyl)-1H-indole co-treated with Hydrocortisone co-treated with EGF protein co-treated with FGF9 protein] results in decreased expression of GSTA2 mRNA (PMID 34480604)
- [4-(2-(5,6,7,8-tetrahydro-5,5,8,8-tetramethyl-2-naphthalenyl)-1-propenyl)benzoic acid co-treated with the compound co-treated with 3-(4-pyridyl)-1H-indole co-treated with Hydrocortisone co-treated with EGF protein co-treated with FGF9 protein] results in decreased expression of GSTP1 mRNA (PMID 34480604)
- [4-(2-(5,6,7,8-tetrahydro-5,5,8,8-tetramethyl-2-naphthalenyl)-1-propenyl)benzoic acid co-treated with the compound co-treated with 3-(4-pyridyl)-1H-indole co-treated with Hydrocortisone co-treated with EGF protein co-treated with FGF9 protein] results in decreased expression of H2BC14 mRNA (PMID 34480604)
- [4-(2-(5,6,7,8-tetrahydro-5,5,8,8-tetramethyl-2-naphthalenyl)-1-propenyl)benzoic acid co-treated with the compound co-treated with 3-(4-pyridyl)-1H-indole co-treated with Hydrocortisone co-treated with EGF protein co-treated with FGF9 protein] results in decreased expression of HES5 mRNA (PMID 34480604)
- [4-(2-(5,6,7,8-tetrahydro-5,5,8,8-tetramethyl-2-naphthalenyl)-1-propenyl)benzoic acid co-treated with the compound co-treated with 3-(4-pyridyl)-1H-indole co-treated with Hydrocortisone co-treated with EGF protein co-treated with FGF9 protein] results in decreased expression of HMOX1 mRNA (PMID 34480604)
- [4-(2-(5,6,7,8-tetrahydro-5,5,8,8-tetramethyl-2-naphthalenyl)-1-propenyl)benzoic acid co-treated with the compound co-treated with 3-(4-pyridyl)-1H-indole co-treated with Hydrocortisone co-treated with EGF protein co-treated with FGF9 protein] results in decreased expression of LCK mRNA (PMID 34480604)
- [4-(2-(5,6,7,8-tetrahydro-5,5,8,8-tetramethyl-2-naphthalenyl)-1-propenyl)benzoic acid co-treated with the compound co-treated with 3-(4-pyridyl)-1H-indole co-treated with Hydrocortisone co-treated with EGF protein co-treated with FGF9 protein] results in decreased expression of MAFG mRNA (PMID 34480604)
- [4-(2-(5,6,7,8-tetrahydro-5,5,8,8-tetramethyl-2-naphthalenyl)-1-propenyl)benzoic acid co-treated with the compound co-treated with 3-(4-pyridyl)-1H-indole co-treated with Hydrocortisone co-treated with EGF protein co-treated with FGF9 protein] results in decreased expression of MMP1 mRNA (PMID 34480604)
- [4-(2-(5,6,7,8-tetrahydro-5,5,8,8-tetramethyl-2-naphthalenyl)-1-propenyl)benzoic acid co-treated with the compound co-treated with 3-(4-pyridyl)-1H-indole co-treated with Hydrocortisone co-treated with EGF protein co-treated with FGF9 protein] results in decreased expression of MYL4 mRNA (PMID 34480604)
- [4-(2-(5,6,7,8-tetrahydro-5,5,8,8-tetramethyl-2-naphthalenyl)-1-propenyl)benzoic acid co-treated with the compound co-treated with 3-(4-pyridyl)-1H-indole co-treated with Hydrocortisone co-treated with EGF protein co-treated with FGF9 protein] results in decreased expression of NQO1 mRNA (PMID 34480604)
- [4-(2-(5,6,7,8-tetrahydro-5,5,8,8-tetramethyl-2-naphthalenyl)-1-propenyl)benzoic acid co-treated with the compound co-treated with 3-(4-pyridyl)-1H-indole co-treated with Hydrocortisone co-treated with EGF protein co-treated with FGF9 protein] results in decreased expression of PLN mRNA (PMID 34480604)
- [4-(2-(5,6,7,8-tetrahydro-5,5,8,8-tetramethyl-2-naphthalenyl)-1-propenyl)benzoic acid co-treated with the compound co-treated with 3-(4-pyridyl)-1H-indole co-treated with Hydrocortisone co-treated with EGF protein co-treated with FGF9 protein] results in decreased expression of POU5F1 mRNA (PMID 34480604)
- [4-(2-(5,6,7,8-tetrahydro-5,5,8,8-tetramethyl-2-naphthalenyl)-1-propenyl)benzoic acid co-treated with the compound co-treated with 3-(4-pyridyl)-1H-indole co-treated with Hydrocortisone co-treated with EGF protein co-treated with FGF9 protein] results in decreased expression of SCARB1 mRNA (PMID 34480604)
- [4-(2-(5,6,7,8-tetrahydro-5,5,8,8-tetramethyl-2-naphthalenyl)-1-propenyl)benzoic acid co-treated with the compound co-treated with 3-(4-pyridyl)-1H-indole co-treated with Hydrocortisone co-treated with EGF protein co-treated with FGF9 protein] results in decreased expression of SERPINA1 mRNA (PMID 34480604)
- [4-(2-(5,6,7,8-tetrahydro-5,5,8,8-tetramethyl-2-naphthalenyl)-1-propenyl)benzoic acid co-treated with the compound co-treated with 3-(4-pyridyl)-1H-indole co-treated with Hydrocortisone co-treated with EGF protein co-treated with FGF9 protein] results in decreased expression of SFRP2 mRNA (PMID 34480604)
- [4-(2-(5,6,7,8-tetrahydro-5,5,8,8-tetramethyl-2-naphthalenyl)-1-propenyl)benzoic acid co-treated with the compound co-treated with 3-(4-pyridyl)-1H-indole co-treated with Hydrocortisone co-treated with EGF protein co-treated with FGF9 protein] results in decreased expression of SOX1 mRNA (PMID 34480604)
- [4-(2-(5,6,7,8-tetrahydro-5,5,8,8-tetramethyl-2-naphthalenyl)-1-propenyl)benzoic acid co-treated with the compound co-treated with 3-(4-pyridyl)-1H-indole co-treated with Hydrocortisone co-treated with EGF protein co-treated with FGF9 protein] results in decreased expression of SOX2 mRNA (PMID 34480604)
- [4-(2-(5,6,7,8-tetrahydro-5,5,8,8-tetramethyl-2-naphthalenyl)-1-propenyl)benzoic acid co-treated with the compound co-treated with 3-(4-pyridyl)-1H-indole co-treated with Hydrocortisone co-treated with EGF protein co-treated with FGF9 protein] results in decreased expression of SPTSSB mRNA (PMID 34480604)
- [4-(2-(5,6,7,8-tetrahydro-5,5,8,8-tetramethyl-2-naphthalenyl)-1-propenyl)benzoic acid co-treated with the compound co-treated with 3-(4-pyridyl)-1H-indole co-treated with Hydrocortisone co-treated with EGF protein co-treated with FGF9 protein] results in decreased expression of SRXN1 mRNA (PMID 34480604)
- [4-(2-(5,6,7,8-tetrahydro-5,5,8,8-tetramethyl-2-naphthalenyl)-1-propenyl)benzoic acid co-treated with the compound co-treated with 3-(4-pyridyl)-1H-indole co-treated with Hydrocortisone co-treated with EGF protein co-treated with FGF9 protein] results in decreased expression of TM4SF4 mRNA (PMID 34480604)
- [4-(2-(5,6,7,8-tetrahydro-5,5,8,8-tetramethyl-2-naphthalenyl)-1-propenyl)benzoic acid co-treated with the compound co-treated with 3-(4-pyridyl)-1H-indole co-treated with Hydrocortisone co-treated with EGF protein co-treated with FGF9 protein] results in decreased expression of TTR mRNA (PMID 34480604)
- [4-(2-(5,6,7,8-tetrahydro-5,5,8,8-tetramethyl-2-naphthalenyl)-1-propenyl)benzoic acid co-treated with the compound co-treated with 3-(4-pyridyl)-1H-indole co-treated with Hydrocortisone co-treated with EGF protein co-treated with FGF9 protein] results in decreased expression of UGT2A3 mRNA (PMID 34480604)
- [4-(2-(5,6,7,8-tetrahydro-5,5,8,8-tetramethyl-2-naphthalenyl)-1-propenyl)benzoic acid co-treated with the compound co-treated with 3-(4-pyridyl)-1H-indole co-treated with Hydrocortisone co-treated with EGF protein co-treated with FGF9 protein] results in increased expression of EMX2 mRNA (PMID 34480604)
- [4-(2-(5,6,7,8-tetrahydro-5,5,8,8-tetramethyl-2-naphthalenyl)-1-propenyl)benzoic acid co-treated with the compound co-treated with 3-(4-pyridyl)-1H-indole co-treated with Hydrocortisone co-treated with EGF protein co-treated with FGF9 protein] results in increased expression of FABP1 mRNA (PMID 34480604)
- [4-(2-(5,6,7,8-tetrahydro-5,5,8,8-tetramethyl-2-naphthalenyl)-1-propenyl)benzoic acid co-treated with the compound co-treated with 3-(4-pyridyl)-1H-indole co-treated with Hydrocortisone co-treated with EGF protein co-treated with FGF9 protein] results in increased expression of FAH mRNA (PMID 34480604)
- [4-(2-(5,6,7,8-tetrahydro-5,5,8,8-tetramethyl-2-naphthalenyl)-1-propenyl)benzoic acid co-treated with the compound co-treated with 3-(4-pyridyl)-1H-indole co-treated with Hydrocortisone co-treated with EGF protein co-treated with FGF9 protein] results in increased expression of FBXO32 mRNA (PMID 34480604)
- [4-(2-(5,6,7,8-tetrahydro-5,5,8,8-tetramethyl-2-naphthalenyl)-1-propenyl)benzoic acid co-treated with the compound co-treated with 3-(4-pyridyl)-1H-indole co-treated with Hydrocortisone co-treated with EGF protein co-treated with FGF9 protein] results in increased expression of FGF7 mRNA (PMID 34480604)
- [4-(2-(5,6,7,8-tetrahydro-5,5,8,8-tetramethyl-2-naphthalenyl)-1-propenyl)benzoic acid co-treated with the compound co-treated with 3-(4-pyridyl)-1H-indole co-treated with Hydrocortisone co-treated with EGF protein co-treated with FGF9 protein] results in increased expression of FLRT3 mRNA (PMID 34480604)
- [4-(2-(5,6,7,8-tetrahydro-5,5,8,8-tetramethyl-2-naphthalenyl)-1-propenyl)benzoic acid co-treated with the compound co-treated with 3-(4-pyridyl)-1H-indole co-treated with Hydrocortisone co-treated with EGF protein co-treated with FGF9 protein] results in increased expression of GADD45A mRNA (PMID 34480604)
- [4-(2-(5,6,7,8-tetrahydro-5,5,8,8-tetramethyl-2-naphthalenyl)-1-propenyl)benzoic acid co-treated with the compound co-treated with 3-(4-pyridyl)-1H-indole co-treated with Hydrocortisone co-treated with EGF protein co-treated with FGF9 protein] results in increased expression of GATA6 mRNA (PMID 34480604)
- [4-(2-(5,6,7,8-tetrahydro-5,5,8,8-tetramethyl-2-naphthalenyl)-1-propenyl)benzoic acid co-treated with the compound co-treated with 3-(4-pyridyl)-1H-indole co-treated with Hydrocortisone co-treated with EGF protein co-treated with FGF9 protein] results in increased expression of GCLM mRNA (PMID 34480604)
- [4-(2-(5,6,7,8-tetrahydro-5,5,8,8-tetramethyl-2-naphthalenyl)-1-propenyl)benzoic acid co-treated with the compound co-treated with 3-(4-pyridyl)-1H-indole co-treated with Hydrocortisone co-treated with EGF protein co-treated with FGF9 protein] results in increased expression of GPR183 mRNA (PMID 34480604)
- [4-(2-(5,6,7,8-tetrahydro-5,5,8,8-tetramethyl-2-naphthalenyl)-1-propenyl)benzoic acid co-treated with the compound co-treated with 3-(4-pyridyl)-1H-indole co-treated with Hydrocortisone co-treated with EGF protein co-treated with FGF9 protein] results in increased expression of GRIA2 mRNA (PMID 34480604)
- [4-(2-(5,6,7,8-tetrahydro-5,5,8,8-tetramethyl-2-naphthalenyl)-1-propenyl)benzoic acid co-treated with the compound co-treated with 3-(4-pyridyl)-1H-indole co-treated with Hydrocortisone co-treated with EGF protein co-treated with FGF9 protein] results in increased expression of GRIA3 mRNA (PMID 34480604)
- [4-(2-(5,6,7,8-tetrahydro-5,5,8,8-tetramethyl-2-naphthalenyl)-1-propenyl)benzoic acid co-treated with the compound co-treated with 3-(4-pyridyl)-1H-indole co-treated with Hydrocortisone co-treated with EGF protein co-treated with FGF9 protein] results in increased expression of GSTO1 mRNA (PMID 34480604)
- [4-(2-(5,6,7,8-tetrahydro-5,5,8,8-tetramethyl-2-naphthalenyl)-1-propenyl)benzoic acid co-treated with the compound co-treated with 3-(4-pyridyl)-1H-indole co-treated with Hydrocortisone co-treated with EGF protein co-treated with FGF9 protein] results in increased expression of GUCY1A1 mRNA (PMID 34480604)
- [4-(2-(5,6,7,8-tetrahydro-5,5,8,8-tetramethyl-2-naphthalenyl)-1-propenyl)benzoic acid co-treated with the compound co-treated with 3-(4-pyridyl)-1H-indole co-treated with Hydrocortisone co-treated with EGF protein co-treated with FGF9 protein] results in increased expression of HAND2 mRNA (PMID 34480604)
- [4-(2-(5,6,7,8-tetrahydro-5,5,8,8-tetramethyl-2-naphthalenyl)-1-propenyl)benzoic acid co-treated with the compound co-treated with 3-(4-pyridyl)-1H-indole co-treated with Hydrocortisone co-treated with EGF protein co-treated with FGF9 protein] results in increased expression of HAVCR1 mRNA (PMID 34480604)
- [4-(2-(5,6,7,8-tetrahydro-5,5,8,8-tetramethyl-2-naphthalenyl)-1-propenyl)benzoic acid co-treated with the compound co-treated with 3-(4-pyridyl)-1H-indole co-treated with Hydrocortisone co-treated with EGF protein co-treated with FGF9 protein] results in increased expression of HOXA1 mRNA (PMID 34480604)
- [4-(2-(5,6,7,8-tetrahydro-5,5,8,8-tetramethyl-2-naphthalenyl)-1-propenyl)benzoic acid co-treated with the compound co-treated with 3-(4-pyridyl)-1H-indole co-treated with Hydrocortisone co-treated with EGF protein co-treated with FGF9 protein] results in increased expression of HOXA2 mRNA (PMID 34480604)
- [4-(2-(5,6,7,8-tetrahydro-5,5,8,8-tetramethyl-2-naphthalenyl)-1-propenyl)benzoic acid co-treated with the compound co-treated with 3-(4-pyridyl)-1H-indole co-treated with Hydrocortisone co-treated with EGF protein co-treated with FGF9 protein] results in increased expression of HOXA5 mRNA (PMID 34480604)
- [4-(2-(5,6,7,8-tetrahydro-5,5,8,8-tetramethyl-2-naphthalenyl)-1-propenyl)benzoic acid co-treated with the compound co-treated with 3-(4-pyridyl)-1H-indole co-treated with Hydrocortisone co-treated with EGF protein co-treated with FGF9 protein] results in increased expression of HOXB3 mRNA (PMID 34480604)
- [4-(2-(5,6,7,8-tetrahydro-5,5,8,8-tetramethyl-2-naphthalenyl)-1-propenyl)benzoic acid co-treated with the compound co-treated with 3-(4-pyridyl)-1H-indole co-treated with Hydrocortisone co-treated with EGF protein co-treated with FGF9 protein] results in increased expression of HOXD4 mRNA (PMID 34480604)
- [4-(2-(5,6,7,8-tetrahydro-5,5,8,8-tetramethyl-2-naphthalenyl)-1-propenyl)benzoic acid co-treated with the compound co-treated with 3-(4-pyridyl)-1H-indole co-treated with Hydrocortisone co-treated with EGF protein co-treated with FGF9 protein] results in increased expression of HOXD8 mRNA (PMID 34480604)
- [4-(2-(5,6,7,8-tetrahydro-5,5,8,8-tetramethyl-2-naphthalenyl)-1-propenyl)benzoic acid co-treated with the compound co-treated with 3-(4-pyridyl)-1H-indole co-treated with Hydrocortisone co-treated with EGF protein co-treated with FGF9 protein] results in increased expression of IFI44 mRNA (PMID 34480604)
- [4-(2-(5,6,7,8-tetrahydro-5,5,8,8-tetramethyl-2-naphthalenyl)-1-propenyl)benzoic acid co-treated with the compound co-treated with 3-(4-pyridyl)-1H-indole co-treated with Hydrocortisone co-treated with EGF protein co-treated with FGF9 protein] results in increased expression of IGFBP7 mRNA (PMID 34480604)
- [4-(2-(5,6,7,8-tetrahydro-5,5,8,8-tetramethyl-2-naphthalenyl)-1-propenyl)benzoic acid co-treated with the compound co-treated with 3-(4-pyridyl)-1H-indole co-treated with Hydrocortisone co-treated with EGF protein co-treated with FGF9 protein] results in increased expression of IGHV3 mRNA (PMID 34480604)
- [4-(2-(5,6,7,8-tetrahydro-5,5,8,8-tetramethyl-2-naphthalenyl)-1-propenyl)benzoic acid co-treated with the compound co-treated with 3-(4-pyridyl)-1H-indole co-treated with Hydrocortisone co-treated with EGF protein co-treated with FGF9 protein] results in increased expression of IL1R1 mRNA (PMID 34480604)
- [4-(2-(5,6,7,8-tetrahydro-5,5,8,8-tetramethyl-2-naphthalenyl)-1-propenyl)benzoic acid co-treated with the compound co-treated with 3-(4-pyridyl)-1H-indole co-treated with Hydrocortisone co-treated with EGF protein co-treated with FGF9 protein] results in increased expression of ISL1 mRNA (PMID 34480604)
- [4-(2-(5,6,7,8-tetrahydro-5,5,8,8-tetramethyl-2-naphthalenyl)-1-propenyl)benzoic acid co-treated with the compound co-treated with 3-(4-pyridyl)-1H-indole co-treated with Hydrocortisone co-treated with EGF protein co-treated with FGF9 protein] results in increased expression of KEAP1 mRNA (PMID 34480604)
- [4-(2-(5,6,7,8-tetrahydro-5,5,8,8-tetramethyl-2-naphthalenyl)-1-propenyl)benzoic acid co-treated with the compound co-treated with 3-(4-pyridyl)-1H-indole co-treated with Hydrocortisone co-treated with EGF protein co-treated with FGF9 protein] results in increased expression of KRT6A mRNA (PMID 34480604)
- [4-(2-(5,6,7,8-tetrahydro-5,5,8,8-tetramethyl-2-naphthalenyl)-1-propenyl)benzoic acid co-treated with the compound co-treated with 3-(4-pyridyl)-1H-indole co-treated with Hydrocortisone co-treated with EGF protein co-treated with FGF9 protein] results in increased expression of LEF1 mRNA (PMID 34480604)
- [4-(2-(5,6,7,8-tetrahydro-5,5,8,8-tetramethyl-2-naphthalenyl)-1-propenyl)benzoic acid co-treated with the compound co-treated with 3-(4-pyridyl)-1H-indole co-treated with Hydrocortisone co-treated with EGF protein co-treated with FGF9 protein] results in increased expression of LUM mRNA (PMID 34480604)
- [4-(2-(5,6,7,8-tetrahydro-5,5,8,8-tetramethyl-2-naphthalenyl)-1-propenyl)benzoic acid co-treated with the compound co-treated with 3-(4-pyridyl)-1H-indole co-treated with Hydrocortisone co-treated with EGF protein co-treated with FGF9 protein] results in increased expression of MLIP mRNA (PMID 34480604)

Compound: Chir 99021 (MeSH C473711)
